Compound: Bonafousine
KEGG compound C09050

Properties:
- Formula: C35H40N4O3
- Exact mass: 564.3100
- Mol weight: 564.72

Cross-references:
- CAS: 60820-65-7
- PubChem: 11242
- ChEBI: 3149
- KNApSAcK: C00025777
- NIKKAJI: J17.957D
